A KEGG ortholog group

[Functional classification]
* KEGG Orthology (KO) > Brite Hierarchies > Protein families: signaling and cellular processes > Transporters
* Transporters > Other transporters > Aquaporins and small neutral solute transporters > Aquaporins

This ortholog is aquaporin rerated protein, invertebrate.
KEGG ortholog K09884
Symbol: AQPN

[Genes in model organisms]
* Drosophila melanogaster (fruit fly): AQP, Eglp3, Eglp2, Eglp4, bib, Eglp1, Prip, Drip
* Caenorhabditis elegans (nematode): aqp-5, aqp-4, aqp-9, aqp-12, aqp-10

[Cross-references]
* GO: 0015250
* TC: 1.A.8
